Pathway: L-arginine biosynthesis
Organism: Chloroflexus aggregans (strain MD-66 / DSM 9485)

Class: Amino-acid biosynthesis

Sub-pathway: L-arginine from L-ornithine and carbamoyl phosphate
Step 3 of 3: Argininosuccinate lyase, gene argH (Cagg_0264), UniProt B8GD12, EC 4.3.2.1
  2-(N(omega)-L-arginino)succinate = fumarate + L-arginine [RHEA:24020]
  Location: Cytoplasm
  Evidence for the pathway: by sequence model

Sub-pathway: N(2)-acetyl-L-ornithine from L-glutamate
Step 2 of 4: Acetylglutamate kinase, gene argB (Cagg_0350), UniProt B8G2Z2, EC 2.7.2.8
  N-acetyl-L-glutamate + ATP = N-acetyl-L-glutamyl 5-phosphate + ADP [RHEA:14629]
  Location: Cytoplasm
  Evidence for the pathway: by sequence model
